cyclopamine
Homo sapiens, Comparative Toxicogenomics Database, MeSH C000541

Cyclopamine results in increased expression of mRNA:
- ARG1, IL10, IL6, MRC1, RETNLB (PMID 30578886)
- SMO (PMID 26710974)

Cyclopamine results in decreased expression of mRNA:
- CD86, IL1B, NOS2 (PMID 30578886)
- DIO3 (PMID 26825960)
- PTCH1 (PMID 26710974)

Cyclopamine results in increased expression of:
- AR (PMID 26710974)

Cyclopamine affects the expression of protein:
- GLI1 (PMID 20032413)

Cyclopamine results in decreased expression of:
- KLK3 (PMID 26710974)

Cyclopamine results in decreased cleavage of protein:
- NOTCH1 (PMID 21498710)

Interactions in context:
- mono-(2-ethylhexyl)phthalate inhibits the reaction [cyclopamine results in increased expression of AR] (PMID 26710974)
- cyclopamine inhibits the reaction [SHH protein inhibits the reaction [[Oxygen deficiency co-treated with Glucose deficiency] results in decreased activity of CAT protein]] (PMID 27481074)
- CCNE1 protein results in increased susceptibility to cyclopamine (PMID 22923130)
- cyclopamine inhibits the reaction [SHH protein results in increased expression of GLI1 mRNA] (PMID 20434536, 31642701)
- IGFBP6 mutant form results in increased susceptibility to cyclopamine (PMID 22923130)
- [2-(2-(3,5-difluorophenyl)-acetylamino)-N-(1-methyl-2-oxo-5-phenyl-2,3-dihydro-1H-benzo(e)(1,4)diazepin-3-yl)propionamide co-treated with cyclopamine] results in decreased expression of and results in decreased cleavage of NOTCH1 protein (PMID 21498710)
- [cyclopamine co-treated with 2-(2-(3,5-difluorophenyl)-acetylamino)-N-(1-methyl-2-oxo-5-phenyl-2,3-dihydro-1H-benzo(e)(1,4)diazepin-3-yl)propionamide] results in decreased cleavage of NOTCH1 protein (PMID 21498710)
- cyclopamine results in decreased expression of and results in decreased cleavage of NOTCH1 protein (PMID 21498710)
- cyclopamine inhibits the reaction [Chenodeoxycholic Acid results in increased activity of NR1H4 protein] (PMID 25257666)
- mono-(2-ethylhexyl)phthalate inhibits the reaction [cyclopamine results in decreased expression of PTCH1 mRNA] (PMID 26710974)
- mono-(2-ethylhexyl)phthalate inhibits the reaction [cyclopamine results in increased expression of SMO mRNA] (PMID 26710974)
- cyclopamine inhibits the reaction [N4-(2,2-dimethyl-3-oxo-4H-pyrid(1,4)oxazin-6-yl)-5-fluoro-N2-(3,4,5-trimethoxyphenyl)-2,4-pyrimidinediamine results in increased expression of UCP1 mRNA] (PMID 25487280)
- cyclopamine inhibits the reaction [tofacitinib results in increased expression of UCP1 mRNA] (PMID 25487280)

Effects on cell and tissue processes:
- cyclopamine inhibits the reaction [SHH protein inhibits the reaction [[Oxygen deficiency co-treated with Glucose deficiency] results in increased apoptotic process]], in Kidney Tubules, Epithelial Cells, Cells, Cultured (PMID 27481074)
- cyclopamine results in increased cell death, in MCF-7 Cells (PMID 22560901)
- cyclopamine results in decreased cell migration, in Breast, Cell Line, Tumor (PMID 30578886)
- [IL4 protein results in increased macrophage activation] inhibits the reaction [cyclopamine results in decreased cell migration], in Breast, Cell Line, Tumor (PMID 30578886)
- IL6 protein inhibits the reaction [cyclopamine results in decreased cell migration], in Breast, Cell Line, Tumor (PMID 30578886)
- [cyclopamine co-treated with 2-(2-(3,5-difluorophenyl)-acetylamino)-N-(1-methyl-2-oxo-5-phenyl-2,3-dihydro-1H-benzo(e)(1,4)diazepin-3-yl)propionamide] results in decreased cell population proliferation, in T-Lymphocytes, Cell Line, Tumor (PMID 21498710)
- cyclopamine results in decreased cell population proliferation, in Lung, Epithelial Cells, Cell Line, Tumor (PMID 22923130)
- cyclopamine results in decreased cell population proliferation, in Blood, Cell Line, Tumor (PMID 20032413)
- cyclopamine results in decreased cell population proliferation, in HL-60 Cells (PMID 20032413)
- cyclopamine results in decreased cell population proliferation, in K562 Cells (PMID 20032413)
- cyclopamine results in decreased cell population proliferation, in T-Lymphocytes, Cell Line, Tumor (PMID 21498710)
- cyclopamine results in decreased cell population proliferation, in MCF-7 Cells (PMID 22560901)
- cyclopamine results in decreased cellular metabolic process, in Breast, Cell Line, Tumor (PMID 30578886)
- [IL4 protein results in increased macrophage activation] inhibits the reaction [cyclopamine results in decreased cellular metabolic process], in Breast, Cell Line, Tumor (PMID 30578886)
- IL6 protein inhibits the reaction [cyclopamine results in decreased cellular metabolic process], in Breast, Cell Line, Tumor (PMID 30578886)
- cyclopamine inhibits the reaction [SHH protein inhibits the reaction [[Oxygen deficiency co-treated with Glucose deficiency] results in decreased glutathione biosynthetic process]], in Kidney Tubules, Epithelial Cells, Cells, Cultured (PMID 27481074)
- cyclopamine inhibits the reaction [SHH protein inhibits the reaction [[Oxygen deficiency co-treated with Glucose deficiency] results in decreased glutathione peroxidase activity]], in Kidney Tubules, Epithelial Cells, Cells, Cultured (PMID 27481074)
- cyclopamine inhibits the reaction [SHH protein inhibits the reaction [[Oxygen deficiency co-treated with Glucose deficiency] results in decreased glutathione transferase activity]], in Kidney Tubules, Epithelial Cells, Cells, Cultured (PMID 27481074)
- cyclopamine inhibits the reaction [SHH protein inhibits the reaction [[Oxygen deficiency co-treated with Glucose deficiency] results in increased lipid catabolic process]], in Kidney Tubules, Epithelial Cells, Cells, Cultured (PMID 27481074)
- cyclopamine inhibits the reaction [bisphenol A results in increased positive regulation of cell population proliferation], in Adrenal Cortex, Cell Line, Tumor (PMID 29307715)
- cyclopamine results in decreased positive regulation of smoothened signaling pathway, in Fibroblasts, Cells, Cultured (PMID 20434536)
- cyclopamine inhibits the reaction [SHH protein inhibits the reaction [[Oxygen deficiency co-treated with Glucose deficiency] results in decreased superoxide dismutase activity]], in Kidney Tubules, Epithelial Cells, Cells, Cultured (PMID 27481074)
